N4-acetylcytidine for continuously activating NLRP3 inflammosome by HMGB1 pathway in microglia
Role of N4-acetylcytidine for continuously activating NLRP3 inflammosome by HMGB1 pathway in microglia. Hua Bai, et al. Neural Regen Res. 2021 Jul;16(7):1427-1428. PMC8284255, F1

Molecular mechanism of N4-acetylcytidine continuously activating NLRP3 inflammasome by HMGB1 pathway in microglia.HMGB1 may play an important role in the pathogenesis of AD. N4A may first initiate the NLRP3 inflammasome, and induce the expression of NLRP3 and HMGB1 through signal 1, and then N4A-induced HMGB1 as signal 2 to promote the assembly and subsequent activation of NLRP3 inflammasome. N4A-mediated HMGB1 release was dependent on NLRP3 inflflammasome. A2AR: Adenosine A2A receptor; AD: Alzheimer’s disease; ASC: apoptosis-associated speck-like protein containing a caspase-recruitment domain; HMGB1: high mobility group protein B1; NLRP3: nucleotide-binding oligomerization domain-like receptor protein 3.
